MalR regulon
Shewanella woodyi ATCC 51908, RegPrecise 3

Biological process: Maltodextrin utilization
Effector: Maltose
Regulator family: LacI
Regulator locus tag: Swoo_2196
Regulog: MalR - Shewanellaceae
Regulator type: Transcription factor
Regulation mode: repressor
Size: 9 genes in 4 operons
Method: comparative genomics reconstruction; positions are relative to the first gene's start codon

Regulated operons:
- omp(Mal)-trpH-susA-amy2. Sites: TCTGCATACGTATGCATA at -345 (score 6.2); TTTGAATACGTATGCATA at -194 (score 6.1). Genes: omp(Mal) (Swoo_2209): Predicted maltose-specific TonB-dependent receptor; trpH (Swoo_2208): Tryptophan halogenase; susA (Swoo_2207): Neopullulanase (EC 3.2.1.135); amy2 (Swoo_2206): Alpha-amylase (EC 3.2.1.1).
- malT-cga. Site: CATGAATACGTATGCAAG at -282 (score 5.9). Genes: malT (Swoo_2202): Predicted maltose transporter MalT; cga (Swoo_2201): Glucoamylase (EC 3.2.1.3).
- amyA2. Site: AATGAATACGTATGCAAA at -178 (score 6.1). Genes: amyA2 (Swoo_3416): alpha amylase catalytic region.
- malZ-glcP. Sites: TATGCATACGTATTCAAA at -198 (score 6.1); TATGCATACGTATGCAGA at -47 (score 6.2). Genes: malZ (Swoo_2210): Maltodextrin glucosidase (EC 3.2.1.20); glcP (Swoo_2211): Predicted glucose transporter in maltodextrin utilization gene cluster.
